Carbamoylphosphate (cpd00146) in ModelSEED biochemistry

formula CH2NO5P, charge -2, mass 140.0; SMILES NC(=O)OP(=O)([O-])[O-]; InChIKey FFQKYPRQEYGKAF-UHFFFAOYSA-L

Synonyms: Carbamoyl phosphate; carbamoyl phosphate; carbamoyl phosphate dianion; carbamoyl-P; carbamoyl-phosphate; carbamyl-phosphate

KEGG C00169; MetaCyc CARBAMOYL-P; ChEBI 58228; BiGG cbp

Formed in:
- H2O + 2 ATP + CO2 + NH3 <=> 2 ADP + Phosphate + 3 H+ + Carbamoylphosphate (rxn00113, EC 6.3.4.16, 6.3.4.16-)
- H2O + 2 ATP + L-Glutamine + H2CO3 <=> 2 ADP + Phosphate + L-Glutamate + 2 H+ + Carbamoylphosphate (rxn00414, EC 6.3.5.5)
- ATP + Carbamate <=> ADP + Carbamoylphosphate (rxn01016, EC 2.7.2.2)
- 2 ATP + NH3 + H2CO3 <=> 2 ADP + Phosphate + 2 H+ + Carbamoylphosphate (rxn07456, EC 6.3.4.16, 6.3.5.5)
- Carbamoylphosphate [inside] <=> Carbamoylphosphate [outside] (rxn09823)
- H2O + 2 ATP + CO2 + L-Glutamine => 2 ADP + Phosphate + L-Glutamate + Carbamoylphosphate (rxn11026)
- 2 H+ [inside] + Glycerol 2-phosphate [inside] => Carbamoylphosphate [outside] + 2 Glycerol 2-phosphate [outside] (rxn12518)
- 2 H+ [outside] + Carbamoylphosphate [outside] <=> 2 H+ [inside] + Carbamoylphosphate [inside] (rxn12519)
- 2 H2O + 2 ATP + CO2 + L-Glutamine <=> 2 ADP + Phosphate + L-Glutamate + 3 H+ + Carbamoylphosphate (rxn12881)
- Phosphate + 4''-O-Carbamoyl ansamitocinoside P-3 => Carbamoylphosphate + Ansamitocinoside P-3 (rxn16699, EC 2.1.3.-)
- 2 ATP + NH3 + H2CO3 => 3 ADP + Phosphate + Carbamoylphosphate (rxn31726, EC 6.3.5.5)
- 2 H2O + 2 ATP + CO2 + Glutamine <=> 2 ADP + Phosphate + L-Glutamate + 3 H+ + Carbamoylphosphate (rxn34026, EC 6.3.5.5)
- Phosphate + H+ => L-Aspartate + Carbamoylphosphate (rxn46468, EC 2.1.3.2)
- Phosphate + 4''-carbamoyl-ansamitocinoside P3 => Carbamoylphosphate + ansamitocinoside P3 (rxn60693)
Consumed in:
- ADP + 2 H+ + Carbamoylphosphate => ATP + CO2 + NH3 (rxn00114, EC 2.7.2.2)
- L-Lysine + Carbamoylphosphate <=> Phosphate + H+ + L-Homocitrulline (rxn01017, EC 2.1.3.8)
- L-Aspartate + Carbamoylphosphate <=> Phosphate + H+ + N-Carbamoyl-L-aspartate (rxn01018, EC 2.1.3.2)
- Ornithine + Carbamoylphosphate <=> Phosphate + H+ + Citrulline (rxn01019, EC 2.1.3.3)
- Putrescine + Carbamoylphosphate <=> Phosphate + H+ + N-Carbamoylputrescine (rxn01020, EC 2.1.3.6)
- Carbamoylphosphate + Oxamate <=> Phosphate + Oxalurate (rxn02104, EC 2.1.3.5)
- Carbamoylphosphate + Deacetylcephalosporin C => Phosphate + O-Carbamoyl-deacetylcephalosporin C (rxn03545, EC 2.1.3.7)
- Carbamoylphosphate + Descarbamoylnovobiocin => Phosphate + Novobiocin (rxn04588, EC 2.1.3.12)
- Carbamoylphosphate + N-Acetylornithine <=> Phosphate + H+ + N-Acetyl-L-citrulline (rxn05012, EC 2.1.3.9)
- Carbamoylphosphate <=> Cyclic amidines (rxn05993)
- Carbamoylphosphate + 3-Hydroxymethyl ceph-3-em-4-carboxylate <=> Phosphate + 3-Carbamoyloxymethylcephem (rxn06636, EC 2.1.3.7)
- L-Alanine + Carbamoylphosphate + Pseudomonas aeruginosa LPS core precursor 7+KDO2-lipidA <=> H2O + Phosphate + Pseudomonas aeruginosa LPS core+KDO2-lipidA (rxn13871)
- Carbamoylphosphate + N2-Succinyl-L-ornithine <=> Phosphate + H+ + N-Succinyl-L-citrulline (rxn14372, EC 2.1.3.11)
- Carbamoylphosphate + 20-O-Methyl-19-chloroproansamitocin <=> Phosphate + N-Demethyl-desepoxymaytansinol (rxn16694, EC 2.1.3.-)
- Carbamoylphosphate + HYDROXYMETHYLCEPH-3-EM-4-CARBOXYLATE <=> Phosphate + 3-CARBAMOYLOXYMETHYLCEPHEM (rxn17442, EC 2.1.3.7)
- Carbamoylphosphate + Bekanamycin => Phosphate + Nebramycin factor 4 (rxn23436, EC 2.1.3.-)
- Carbamoylphosphate + Tobramycin => Phosphate + Nebramycin factor 5' (rxn23437, EC 2.1.3.-)
- Carbamoylphosphate + Canaline => Phosphate + O-ureidohomoserine (rxn25283, EC 2.1.3.3)
- ATP + Carbamoylphosphate + EG10487-MONOMER <=> Phosphate + PPi + AMP + MONOMER0-4166 (rxn26397, EC 2.1.3.-)
- Carbamoylphosphate + Ornithine <=> Phosphate + H+ + Citrulline (rxn30043, EC 2.1.3.3)
- Carbamoylphosphate + Aspartate <=> Phosphate + H+ + N-Carbamoyl-L-aspartate (rxn34027, EC 2.1.3.2)
- H2O + ATP + Carbamoylphosphate <=> Phosphate + PPi + O-Carbamoyladenylate (rxn40312, EC 6.1.2.2)
- Carbamoylphosphate + (2S,3S,7R)-2-amino-3-amino-7-hydroxy-8-(2-iminoimidazolidin-4-yl)octanoate => Phosphate + (2S,3S,7R)-2,3-diamino-8-(1-carbamoyl-2-iminoimidazolidin-4-yl)-7-hydroxyoctanoate (rxn40902, EC 2.1.3.-)
- H2O + ATP + Carbamoylphosphate + Kanamycin A => Phosphate + PPi + AMP + H+ + 6''-O-Carbamoylkanamycin A (rxn42208, EC 6.1.2.2)
- Carbamoylphosphate <=> Phosphate + H+ + Cyanate (rxn42536)
- H2O + ATP + Carbamoylphosphate + Bekanamycin => Phosphate + PPi + AMP + H+ + Nebramycin factor 4 (rxn42643)
- Carbamoylphosphate + L-2,3-Diaminopropionate <=> Phosphate + Albizziin (rxn43583)
- H2O + ATP + Carbamoylphosphate + HypE-Proteins <=> Phosphate + PPi + AMP + H+ + HypE-S-carboxamide (rxn44459, EC 6.1.2.-)
- H2O + ADP + H+ + Carbamoylphosphate => ATP + NH3 + H2CO3 (rxn44644, EC 2.7.2.2)
- H2O + ATP + Carbamoylphosphate + Tobramycin => Phosphate + PPi + AMP + H+ + Nebramycin factor 5' (rxn45032)
- 8 NADPH + L-Glutamate + 10 H+ + Carbamoylphosphate + Glycocyamine + 2 Malonyl-acyl-carrierprotein- + Aminomalonyl-PCP <=> 5 H2O + 8 NADP + Phosphate + CO2 + 2-Oxoglutarate + 3 ACP + (2S,3S,7R)-2,3-diamino-8-(1-carbamoyl-2-iminoimidazolidin-4-yl)-7-hydroxyoctanoate (rxn48391)
- H2O + ATP + Carbamoylphosphate + C-terminal L-cysteinyl-[HypE protein] <=> Phosphate + PPi + AMP + H+ + C-terminal S-carboxamide-L-cysteinyl-[HypE protein] (rxn53934)
- Carbamoylphosphate + Ureidoglycine => Phosphate + H+ + Allantoate (rxn56704)
- Carbamoylphosphate + 9beta-mitosane core => Phosphate + carbamoylated 9beta-mitosane core (rxn58949)
- Carbamoylphosphate + 9alpha-mitosane core => Phosphate + carbamoylated 9alpha-mitosane core (rxn59916)